Reaction: beta-D-fructose 1,6-bisphosphate (MNXM1364229) + H2O (WATER) = Beta-D-Fructose 6-phosphate (MNXM730218) + phosphate (MNXM9)
Not balanced or not checked.
Compounds:
- beta-D-fructose 1,6-bisphosphate (MNXM1364229; chebi:32966), C6H10O12P2, charge -4, SMILES O=P([O-])([O-])OC[C@H]1O[C@](O)(COP(=O)([O-])[O-])[C@@H](O)[C@@H]1O
- H2O (WATER; mnx:WATER), H2O, charge 0, SMILES [H]O[H]
- Beta-D-Fructose 6-phosphate (MNXM730218; biggM:f6p_B)
- phosphate (MNXM9; chebi:43474), HO4P, charge -2, SMILES [H]OP(=O)([O-])[O-]

The same reaction in each source database:
- BiGG: Phosphate + Beta-D-Fructose 6-phosphate = H2O H2O + Beta-D-Fructose 1,6-bisphosphate
- BiGG: Beta-D-Fructose 6-phosphate + Phosphate = Beta-D-Fructose 1,6-bisphosphate + H2O H2O

Names: Beta-D-Fructose 1,6-bisphosphate 1-phosphohydrolase; Beta-D-Fructose 1,6-bisphosphate 1-phosphohydrolase, chloroplast; fructose-bisphosphatase
EC numbers: 3.1.3.11 (fructose-bisphosphatase)
Source identifiers: BiGG BFBP, BiGG BFBPh
MetaNetX MNXR153097
